Thermodynamics of the reactions of 2,4-diaminopentanoate dehydrogenase (EC 1.4.1.12), NIST TECRDB

2,4-diaminopentanoate(aq) + NAD(aq) + H2O(l) = 2-amino-4-oxopentanoate(aq) + NADH(aq) + ammonia(aq)
  Tsuda Y.; Friedman H.C.; J. Biol. Chem.; 245 5914 (1970). Method: spectrophotometry. Buffer: sodium pyrophosphate (0.050 mol dm-3).
  - K' 0.000324, T 301.15 K, pH 8.75, rating C